malvin
Homo sapiens, Comparative Toxicogenomics Database, MeSH C502603

Malvin results in decreased activity of protein:
- CA1, CA2 (PMID 28445001)
